PLA2G4C (Cytosolic phospholipase A2 gamma, Q9UP65, 1), Homo sapiens
============================================================

Lipid metabolism enzyme curated in SwissLipids (SLP:000001081). Curated reactions: 1.

1. 1-hexadecanoyl-2-(5Z,8Z,11Z,14Z-eicosatetraenoyl)-sn-glycero-3-phosphocholine + H2O => 1-hexadecanoyl-sn-glycero-3-phosphocholine + H+ + (5Z,8Z,11Z,14Z)-eicosatetraenoate (RHEA:40428)